# 2,3,5,6-tetrachlorohydroquinone:NAD+ oxidoreductase
KEGG reaction R11585

Equation:
Tetrachlorohydroquinone + NAD+ <=> Chloranil + NADH + H+

Compounds:
- NAD+ (C00003, C21H28N7O14P2)
- NADH (C00004, C21H29N7O14P2)
- H+ (C00080, H)
- Tetrachlorohydroquinone (C03434, C6H2Cl4O2)
- Chloranil (C18933, C6Cl4O2)

Substrate-product pairs:
- Tetrachlorohydroquinone / Chloranil (RC00061)

Pathways:
- Chlorocyclohexane and chlorobenzene degradation (map00361)
- Metabolic pathways (map01100)
- Microbial metabolism in diverse environments (map01120)

Enzymes:
- tetrachlorobenzoquinone reductase (EC 1.1.1.404)

Orthologs:
- tetrachlorobenzoquinone reductase (pcpD, K21607)

Cross-references:
- RHEA: 51891
